Caption: Morphinan biosynthetic pathway. Known pathways for the conversion of neomorphinone and neopinone to morphine in Papaver somniferum. Both neomorphinone and neopinone are derived from thebaine. In the major pathway (shown in green), neopinone is isomerized to codeinone by neopinone isomerase (NISO). Codeinone is reduced to codeine by COR and codeine converted to morphine by codeine O-demethylase (CODM). In the minor pathway (shown in blue), neomorphinone is isomerized to morphinone by NISO and morphinone reduced by COR to form morphine. COR accepts both neomorphinone and neopinone and converts these substrates irreversibly to neomorphine and neopine, respectively (shown in red). Ring assignment used by convention (i.e., A, B, C, D) are indicated on neopinone but apply to all morphinans.
Paper: Structural studies of codeinone reductase reveal novel insights into aldo-keto reductase function in benzylisoquinoline alkaloid biosynthesis. Samuel C. Carr, et al. J Biol Chem. 2021 Oct;297(4):101211. PMC8524200, F1
Pathway figure: Structural studies of codeinone reductase reveal novel insights into aldo-keto reductase function in benzylisoquinoline alkaloid biosynthesis
